3-oxo-(14Z,17Z,20Z,23Z,26Z,29Z)-dotriacontahexaenoyl-CoA (cpd40432) in ModelSEED biochemistry

formula C53H80N7O18P3S, charge -4; SMILES CC/C=C\C/C=C\C/C=C\C/C=C\C/C=C\C/C=C\CCCCCCCCCCC(=O)CC(=O)SCCNC(=O)CCNC(=O)[C@H](O)C(C)(C)COP(=O)([O-])OP(=O)([O-])OC[C@H]1O[C@@H](n2cnc3c(N)ncnc32)[C@H](O)[C@@H]1OP(=O)([O-])[O-]; InChIKey AZGXVSZAGKTMIU-RRVBCPTNSA-J

Synonyms: (14Z,17Z,20Z,23Z,26Z,29Z)-3-ketodotriacontahexaenoyl-CoA(4-); (14Z,17Z,20Z,23Z,26Z,29Z)-3-ketodotriacontahexaenoyl-coenzyme A(4-); (14Z,17Z,20Z,23Z,26Z,29Z)-3-oxodotriacontahexaenoyl-coenzyme A(4-); 3'-phosphonatoadenosine 5'-{3-[(3R)-3-hydroxy-2,2-dimethyl-4-({3-[(2-{[(14Z,17Z,20Z,23Z,26Z,29Z)-3-oxodotriconta-14,17,20,23,26,29-hexaenoyl]sulfanyl}ethyl)amino]-3-oxopropyl}amino)-4-oxobutyl] diphosphate}; 3-keto-(14Z,17Z,20Z,23Z,26Z,29Z)-dotriacontahexaenoyl-CoA(4-); 3-oxo-(14Z,17Z,20Z,23Z,26Z,29Z)-dotriacontahexaenoyl-CoA(4-); 3-oxo-C32:6(omega-3)-CoA(4-); 3-oxo-all-cis-(omega-3)-dotriacontahexaenoyl-CoA(4-)

ChEBI 74316

Formed in:
- H+ + Malonyl-CoA + (12Z,15Z,18Z,21Z,24Z,27Z)-triacontahexaenoyl-CoA <=> CoA + CO2 + 3-oxo-(14Z,17Z,20Z,23Z,26Z,29Z)-dotriacontahexaenoyl-CoA (rxn50584)
Consumed in:
- NADPH + H+ + 3-oxo-(14Z,17Z,20Z,23Z,26Z,29Z)-dotriacontahexaenoyl-CoA <=> NADP + (3R)-hydroxy-(14Z,17Z,20Z,23Z,26Z,29Z)-dotriacontahexaenoyl-CoA (rxn51023)